Delay, Ovarian maturation
Key event 2047, AOP-Wiki

Level of organisation: Cellular
Upstream events: Increase, Vitellogenin mRNA
Downstream events: Increase, Body volume of female adults; Increase, sex ratio (F/M)

Part of:
- Alcohol dehydrogenase leading to reproductive dysfunction (AOP 465, as key event)